DENND10 (family with sequence similarity 45, member A)
Signalling relations curated in SPIKE. Organism: Homo sapiens.

- Interacts with: ALDH2 (Y2H) [PMID 17145710]